Pathway figure: Schematic model delineating the mechanisms of SEC14L3 in ccRCC
Paper: SEC14L3 knockdown inhibited clear cell renal cell carcinoma proliferation, metastasis and sunitinib resistance through an SEC14L3/RPS3/NFκB positive feedback loop. Ziming Jiang, et al. J Exp Clin Cancer Res. 2024;43(NA). PMC11490128, F7
Text mining of the figure suggests these Homo sapiens genes: NFKB1, SEC14L3, RPS3

Caption: A schematic model delineating the mechanisms of SEC14L3 in ccRCC. In summary, knocking down SEC14L3 facilitated the ubiquitination-mediated degradation of RPS3, and augmented IκBα accumulation in ccRCC. These events collectively impede the nuclear translocation of P65, thereby inhibiting the activation of the NFκB signaling pathway and consequently restraining the proliferation and metastasis of ccRCC cells. Furthermore, diminished SEC14L3 levels exerted a suppressive effect on NFKB1 expression within the NFκB signaling cascade. the inhibited NFKB1, acting as a transcription factor in the SEC14L3 promoter and enhancer regions, further suppresses SEC14L3 expression, establishing a positive feedback loop of SEC14L3/RPS3/NFκB that collectively exerts inhibitory effects on ccRCC progression
